Protein: Nrf1 (nuclear respiratory factor 1)
Species: Mus musculus
Database: PhosphoSitePlus regulatory sites
Protein type: DNA-binding; Transcription factor
UniProt: Q9WU00

Modified sites with a known effect (2):
- S318 phosphorylation: SNPDGTVsLIQVGTG | function: molecular association, regulation | process: transcription, induced | other binding: DNA (disrupted) | PMID 37409632
- S384 phosphorylation: EATQAVAsLAEAAVA | function: molecular association, regulation | process: transcription, induced | other binding: DNA (disrupted) | PMID 37409632
